Organism: Homo sapiens
Assembly: Heterohexamer

Components:
the complex Soluble tumor necrosis factor complex (CPX-8826), 1 copy
TRAF5 (TNF receptor-associated factor 5, UniProt O00463)
TNFRSF1A processed chain (Tumor necrosis factor receptor superfamily member 1A, UniProt P19438-PRO_0000034543), 3 copies
TRAF2 (TNF receptor-associated factor 2, UniProt Q12933)
BIRC2 (Baculoviral IAP repeat-containing protein 2, UniProt Q13490), 1 copy
RIPK1 (Receptor-interacting serine/threonine-protein kinase 1, UniProt Q13546), 3 copies
TRADD (Tumor necrosis factor receptor type 1-associated DEATH domain protein, UniProt Q15628), 6 copies

All protein subunits: BIRC2, RIPK1, TNF, TNFRSF1A, TRADD, TRAF2, TRAF5
Disease: TNR1A is associated periodic syndrome (TRAPS) is a periodic fever syndrome, characterized by recurrent fever, arthralgia, myalgia and tender skin lesions lasting for 1 to 3 weeks, associated with skin, joint, ocular and serosal inflammation and complicated by secondary amyloidosis [MONDO:0007727].; High levels of TNF is associated with rheumatoid arthritis (RA) [EFO:0000685]: A chronic, systemic autoimmune disorder characterized by inflammation in the synovial membranes and articular surfaces. High levels of TNF in RA patients is thought to counteract T regulatory suppressive activity.; Elevated levels of TNF have been reported in both blood and skin lesions of individuals with psoriasis, a chronic inflammatory autoimmune skin disease characterized by complex alterations in epidermal growth and differentiation [EFO:0000676]. TNF is thought to amplify inflammation through facilitating entry of inflammatory cells into lesional skins through induction of adhesion molecules on vascular endothelial cells, stimulating production of other pro-inflammatory mediators by keratinocytes, and activating dermal macrophages and dendritic cells.
EC: 2.3.2.27
PDB structures: 7KPB, 1F3V
hu.MAP: huMAP3_08828.1, huMAP3_08046.1, huMAP3_05879.1
Evidence: biological system reconstruction evidence based on inference from background scientific knowledge used in manual assertion (ECO:0005547)
References: PMID 36380021, PMID 30755793, PMID 33495445, PMID 33324405, PMID 32671059, PMID 33495441, PMID 32518229, PMID 36179048

Complex: sTNF-TNR1A receptor-ligand core complex, BIRC2 variant
Complex Portal accession: CPX-8828
Also called: Cachectin ligand-receptor complex; TNF-alpha ligand-receptor-1 complex; Tumour necrosis factor ligand superfamily member 1 (TNF-a) receptor complex; TNFA-TNFR1 complex; TNFA-CD120a complex; TNF-RSC complex

A membrane-bound tumor necrosis factor-receptor signaling complex (Complex I) formed on the binding of the soluble form of the pro-inflammatory cytokine, tumour necrosis factor (sTNF, CPX-8826). This activates the mitogen-activated protein kinase and nuclear factor-kappa-B (NF-kappa-B) signalling pathways, leading to proinflammatory gene expression and promoting cell survival. The Ripoptosome (CPX-1907, Complex II) originates from the dissociation of Complex I components from the receptor and promotes cell apoptosis. TNF, a key regulator of T regulatory cells, is mainly secreted by macrophages, T helper 1 and natural killer cells, while its receptor component TNFRSF1A is ubiquitously expressed on almost all human tissues. Intracellular signaling is triggered by ligand-bound receptors assembling into higher-order clusters. Soluble TNFA triggers more robust clustering of TNFR1 than membrane-bound ligand. TNFR1-mediated signaling is therefore generally caused by the activation due to sTNFA over mTNFA. TNFA-TNFRSF1A signalling complex formation is indirectly influenced by TNFA-TNFRSF1B activation and the cross-talk between the receptor complexes is central to cell-survival, proliferation or death.

Properties: TNFRSF1A and TNFRSF1B are expressed as pre-assembled trimers and share a similar structural arrangement with an N-terminal extracellular domain composed of four cysteine-rich domains and an alpha-helical transmembrane domain but differ in their cytoplasmic domain significantly, with only TNFRSF1A containing a death domain (DD). Assembly of complex I starts with the binding of RIPK1 and TNFR1-associated death domain protein (TRADD) to the cytosolic portion of the receptor, allowing the subsequent recruitment of TNFR-associated factor 2 (TRAF2) and of the ubiquitin ligases BIRC1 and BIRC2. BIRC1/2 conjugate with K63-, K11- and K48-linked polyubiquitin RIPK1, recruiting the LUBAC ubiquitin ligase complex (CPX-1877), which adds M1-linked linear polyubiquitin chains to RIPK1. K63-polyubiquitylated RIPK1 recruits TGFβ-activated kinases RIPK1 and MAP3K7-binding protein 2 (TAB2) and TAB3 and TGFβ-activated kinase 1 (TAK1), which activate the IkappaB kinase complex (CPX-3269) complex. The IKK complex then activates NF-kappa-B signalling.

Gene Ontology: extrinsic apoptotic signaling pathway via death domain receptors (GO:0008625); plasma membrane (GO:0005886); tumor necrosis factor-mediated signaling pathway (GO:0033209); inflammatory response (GO:0006954); intrinsic apoptotic signaling pathway in response to DNA damage (GO:0008630); tumor necrosis factor receptor superfamily complex (GO:0002947)